Organism: Arabidopsis thaliana
Source: PlantGSEA

Genes (15):
AT1G19190, AT1G49640, AT1G68620, AT3G27320, AT5G36210, CXE12, CXE13, CXE16, CXE17, CXE5, GID1A, GID1B, ICME-LIKE1, ICME-LIKE2, PCME

Gene list: CARBOHYDRATE_ESTERASE_GENE_FAMILIES_CARBOHYDRATE_ESTERASE_FAMILY_10
Carbohydrate Esterase Gene Families ,Carbohydrate Esterase Family 10
Collection: other
